Organism: Escherichia coli K-12 MG1655
General function: transcription, DNA-templated
Specific function: Transcriptional activator of the fuc operon.

Gene Ontology:
Function: DNA binding; fucose metabolic process; intracellular; sequence-specific DNA binding transcription factor activity; transcription, DNA-templated

Protein: L-fucose operon activator (fucR, b2805, UniProt P0ACK8)